Relations of Homo sapiens SNORD1B in Comparative Toxicogenomics Database, through Pathway Commons

SNORD1B is affected by sulforaphane [PMID 26833863]; versicolorin A [PMID 32106047].